TJP1: innate immunity interactions
Curated in InnateDB. Organism: Homo sapiens.

KLF4 interacts with TJP1 (physical association; TJP1 dna). chromatin immunoprecipitation assay, epithelial cell, neuroblastoma cell line, PMID 24318462
TJP1 interacts with ELAVL1 (physical association; TJP1 rna). anti bait coimmunoprecipitation, epithelial cell, cervical cancer cell line, PMID 19322201
TJP1 interacts with GATA1 (physical association; TJP1 dna). chromatin immunoprecipitation assay, epithelial cell, neuroblastoma cell line, PMID 24318462
TJP1 interacts with GATA6 (physical association; TJP1 dna). chromatin immunoprecipitation assay, epithelial cell, neuroblastoma cell line, PMID 24318462
TJP1 interacts with SP1 (physical association; TJP1 dna). chromatin immunoprecipitation assay, epithelial cell, neuroblastoma cell line, PMID 24318462
TJP1 interacts with SP3 (physical association; TJP1 dna). chromatin immunoprecipitation assay, epithelial cell, neuroblastoma cell line, PMID 24318462
TJP1 interacts with TUBB (physical association). gst pull down, epithelial cell, cervical cancer cell line, PMID 16944923; affinity chromatography technology, PMID 16944923
TJP1 interacts with VMP1 (physical association). coimmunoprecipitation, epithelial cell, embryonic kidney cell line, PMID 17724469; affinity chromatography technology, PMID 17724469
TJP1 physically interacts with OCLN (physical interaction). coimmunoprecipitation, epithelial cell, colorectal adenocarcinoma cell line, PMID 17087658; pull down, PMID 9792688